Organism: Homo sapiens

Regulation collected from pathway and interaction resources:
[this gene product] ([this gene product]) inhibits [this gene product] [HuRI, IntAct, SIGNOR; PMID 32296183, 23402750]
BIRC6+RPS27A complex activates [this gene product] [SIGNOR; PMID 34199813]
BIRC6+UBA52 complex activates [this gene product] [SIGNOR; PMID 34199813]
BIRC6+UBB complex activates [this gene product] [SIGNOR; PMID 34199813]
BIRC6+UBC complex activates [this gene product] [SIGNOR; PMID 34199813]
RPS27A+UBE2A complex activates [this gene product] [SIGNOR; PMID 34199813]
RPS27A+UBE2B complex activates [this gene product] [SIGNOR; PMID 34199813]
RPS27A+UBE2C complex activates [this gene product] [SIGNOR; PMID 34199813]
RPS27A+UBE2D1 complex activates [this gene product] [SIGNOR; PMID 34199813]
RPS27A+UBE2D2 complex activates [this gene product] [SIGNOR; PMID 34199813]
RPS27A+UBE2D3 complex activates [this gene product] [SIGNOR; PMID 34199813]
RPS27A+UBE2D4 complex activates [this gene product] [SIGNOR; PMID 34199813]
RPS27A+UBE2E1 complex activates [this gene product] [SIGNOR; PMID 34199813]
RPS27A+UBE2E2 complex activates [this gene product] [SIGNOR; PMID 34199813]
RPS27A+UBE2E3 complex activates [this gene product] [SIGNOR; PMID 34199813]
RPS27A+UBE2G1 complex activates [this gene product] [SIGNOR; PMID 34199813]
RPS27A+UBE2G2 complex activates [this gene product] [SIGNOR; PMID 34199813]
RPS27A+UBE2H complex activates [this gene product] [SIGNOR; PMID 34199813]
RPS27A+UBE2I complex activates [this gene product] [SIGNOR; PMID 34199813]
RPS27A+UBE2J1 complex activates [this gene product] [SIGNOR; PMID 34199813]
RPS27A+UBE2J2 complex activates [this gene product] [SIGNOR; PMID 34199813]
RPS27A+UBE2K complex activates [this gene product] [SIGNOR; PMID 34199813]
RPS27A+UBE2L3 complex activates [this gene product] [SIGNOR; PMID 34199813]
RPS27A+UBE2L5 complex activates [this gene product] [SIGNOR; PMID 34199813]
RPS27A+UBE2L6 complex activates [this gene product] [SIGNOR; PMID 34199813]
RPS27A+UBE2M complex activates [this gene product] [SIGNOR; PMID 34199813]
RPS27A+UBE2N complex activates [this gene product] [SIGNOR; PMID 34199813]
RPS27A+UBE2NL complex activates [this gene product] [SIGNOR; PMID 34199813]
RPS27A+UBE2Q1 complex activates [this gene product] [SIGNOR; PMID 34199813]
RPS27A+UBE2Q2 complex activates [this gene product] [SIGNOR; PMID 34199813]
RPS27A+UBE2R2 complex activates [this gene product] [SIGNOR; PMID 34199813]
RPS27A+UBE2S complex activates [this gene product] [SIGNOR; PMID 34199813]
RPS27A+UBE2T complex activates [this gene product] [SIGNOR; PMID 34199813]
RPS27A+UBE2U complex activates [this gene product] [SIGNOR; PMID 34199813]
RPS27A+UBE2V1 complex activates [this gene product] [SIGNOR; PMID 34199813]
RPS27A+UBE2V2 complex activates [this gene product] [SIGNOR; PMID 34199813]
RPS27A+UBE2W complex activates [this gene product] [SIGNOR; PMID 34199813]
RPS27A+UBE2Z complex activates [this gene product] [SIGNOR; PMID 34199813]
UBA52+UBE2A complex activates [this gene product] [SIGNOR; PMID 34199813]
UBA52+UBE2B complex activates [this gene product] [SIGNOR; PMID 34199813]
UBA52+UBE2C complex activates [this gene product] [SIGNOR; PMID 34199813]
UBA52+UBE2D1 complex activates [this gene product] [SIGNOR; PMID 34199813]
UBA52+UBE2D2 complex activates [this gene product] [SIGNOR; PMID 34199813]
UBA52+UBE2D3 complex activates [this gene product] [SIGNOR; PMID 34199813]
UBA52+UBE2D4 complex activates [this gene product] [SIGNOR; PMID 34199813]
UBA52+UBE2E1 complex activates [this gene product] [SIGNOR; PMID 34199813]
UBA52+UBE2E2 complex activates [this gene product] [SIGNOR; PMID 34199813]
UBA52+UBE2E3 complex activates [this gene product] [SIGNOR; PMID 34199813]
UBA52+UBE2G1 complex activates [this gene product] [SIGNOR; PMID 34199813]
UBA52+UBE2G2 complex activates [this gene product] [SIGNOR; PMID 34199813]
UBA52+UBE2H complex activates [this gene product] [SIGNOR; PMID 34199813]
UBA52+UBE2I complex activates [this gene product] [SIGNOR; PMID 34199813]
UBA52+UBE2J1 complex activates [this gene product] [SIGNOR; PMID 34199813]
UBA52+UBE2J2 complex activates [this gene product] [SIGNOR; PMID 34199813]
UBA52+UBE2K complex activates [this gene product] [SIGNOR; PMID 34199813]
UBA52+UBE2L3 complex activates [this gene product] [SIGNOR; PMID 34199813]
UBA52+UBE2L5 complex activates [this gene product] [SIGNOR; PMID 34199813]
UBA52+UBE2L6 complex activates [this gene product] [SIGNOR; PMID 34199813]
UBA52+UBE2M complex activates [this gene product] [SIGNOR; PMID 34199813]
UBA52+UBE2N complex activates [this gene product] [SIGNOR; PMID 34199813]
UBA52+UBE2NL complex activates [this gene product] [SIGNOR; PMID 34199813]
UBA52+UBE2Q1 complex activates [this gene product] [SIGNOR; PMID 34199813]
UBA52+UBE2Q2 complex activates [this gene product] [SIGNOR; PMID 34199813]
UBA52+UBE2R2 complex activates [this gene product] [SIGNOR; PMID 34199813]
UBA52+UBE2S complex activates [this gene product] [SIGNOR; PMID 34199813]
UBA52+UBE2T complex activates [this gene product] [SIGNOR; PMID 34199813]
UBA52+UBE2U complex activates [this gene product] [SIGNOR; PMID 34199813]
UBA52+UBE2V1 complex activates [this gene product] [SIGNOR; PMID 34199813]
UBA52+UBE2V2 complex activates [this gene product] [SIGNOR; PMID 34199813]
UBA52+UBE2W complex activates [this gene product] [SIGNOR; PMID 34199813]
UBA52+UBE2Z complex activates [this gene product] [SIGNOR; PMID 34199813]
UBB+UBE2A complex activates [this gene product] [SIGNOR; PMID 34199813]
UBB+UBE2B complex activates [this gene product] [SIGNOR; PMID 34199813]
UBB+UBE2C complex activates [this gene product] [SIGNOR; PMID 34199813]
UBB+UBE2D1 complex activates [this gene product] [SIGNOR; PMID 34199813]
UBB+UBE2D2 complex activates [this gene product] [SIGNOR; PMID 34199813]
UBB+UBE2D3 complex activates [this gene product] [SIGNOR; PMID 34199813]
UBB+UBE2D4 complex activates [this gene product] [SIGNOR; PMID 34199813]
UBB+UBE2E1 complex activates [this gene product] [SIGNOR; PMID 34199813]
UBB+UBE2E2 complex activates [this gene product] [SIGNOR; PMID 34199813]
UBB+UBE2E3 complex activates [this gene product] [SIGNOR; PMID 34199813]
UBB+UBE2G1 complex activates [this gene product] [SIGNOR; PMID 34199813]
UBB+UBE2G2 complex activates [this gene product] [SIGNOR; PMID 34199813]
UBB+UBE2H complex activates [this gene product] [SIGNOR; PMID 34199813]
UBB+UBE2I complex activates [this gene product] [SIGNOR; PMID 34199813]
UBB+UBE2J1 complex activates [this gene product] [SIGNOR; PMID 34199813]
UBB+UBE2J2 complex activates [this gene product] [SIGNOR; PMID 34199813]
UBB+UBE2K complex activates [this gene product] [SIGNOR; PMID 34199813]
UBB+UBE2L3 complex activates [this gene product] [SIGNOR; PMID 34199813]
UBB+UBE2L5 complex activates [this gene product] [SIGNOR; PMID 34199813]
UBB+UBE2L6 complex activates [this gene product] [SIGNOR; PMID 34199813]
UBB+UBE2M complex activates [this gene product] [SIGNOR; PMID 34199813]
UBB+UBE2N complex activates [this gene product] [SIGNOR; PMID 34199813]
UBB+UBE2NL complex activates [this gene product] [SIGNOR; PMID 34199813]
UBB+UBE2Q1 complex activates [this gene product] [SIGNOR; PMID 34199813]
UBB+UBE2Q2 complex activates [this gene product] [SIGNOR; PMID 34199813]
UBB+UBE2R2 complex activates [this gene product] [SIGNOR; PMID 34199813]
UBB+UBE2S complex activates [this gene product] [SIGNOR; PMID 34199813]
UBB+UBE2T complex activates [this gene product] [SIGNOR; PMID 34199813]
UBB+UBE2U complex activates [this gene product] [SIGNOR; PMID 34199813]
UBB+UBE2V1 complex activates [this gene product] [SIGNOR; PMID 34199813]
UBB+UBE2V2 complex activates [this gene product] [SIGNOR; PMID 34199813]
UBB+UBE2W complex activates [this gene product] [SIGNOR; PMID 34199813]
UBB+UBE2Z complex activates [this gene product] [SIGNOR; PMID 34199813]
UBC+UBE2A complex activates [this gene product] [SIGNOR; PMID 34199813]
UBC+UBE2B complex activates [this gene product] [SIGNOR; PMID 34199813]
UBC+UBE2C complex activates [this gene product] [SIGNOR; PMID 34199813]
UBC+UBE2D1 complex activates [this gene product] [SIGNOR; PMID 34199813]
UBC+UBE2D2 complex activates [this gene product] [SIGNOR; PMID 34199813]
UBC+UBE2D3 complex activates [this gene product] [SIGNOR; PMID 34199813]
UBC+UBE2D4 complex activates [this gene product] [SIGNOR; PMID 34199813]
UBC+UBE2E1 complex activates [this gene product] [SIGNOR; PMID 34199813]
UBC+UBE2E2 complex activates [this gene product] [SIGNOR; PMID 34199813]
UBC+UBE2E3 complex activates [this gene product] [SIGNOR; PMID 34199813]
UBC+UBE2G1 complex activates [this gene product] [SIGNOR; PMID 34199813]
UBC+UBE2G2 complex activates [this gene product] [SIGNOR; PMID 34199813]
UBC+UBE2H complex activates [this gene product] [SIGNOR; PMID 34199813]
UBC+UBE2I complex activates [this gene product] [SIGNOR; PMID 34199813]
UBC+UBE2J1 complex activates [this gene product] [SIGNOR; PMID 34199813]
UBC+UBE2J2 complex activates [this gene product] [SIGNOR; PMID 34199813]
UBC+UBE2K complex activates [this gene product] [SIGNOR; PMID 34199813]
UBC+UBE2L3 complex activates [this gene product] [SIGNOR; PMID 34199813]
UBC+UBE2L5 complex activates [this gene product] [SIGNOR; PMID 34199813]
UBC+UBE2L6 complex activates [this gene product] [SIGNOR; PMID 34199813]
UBC+UBE2M complex activates [this gene product] [SIGNOR; PMID 34199813]
UBC+UBE2N complex activates [this gene product] [SIGNOR; PMID 34199813]
UBC+UBE2NL complex activates [this gene product] [SIGNOR; PMID 34199813]
UBC+UBE2Q1 complex activates [this gene product] [SIGNOR; PMID 34199813]
UBC+UBE2Q2 complex activates [this gene product] [SIGNOR; PMID 34199813]
UBC+UBE2R2 complex activates [this gene product] [SIGNOR; PMID 34199813]
UBC+UBE2S complex activates [this gene product] [SIGNOR; PMID 34199813]
UBC+UBE2T complex activates [this gene product] [SIGNOR; PMID 34199813]
UBC+UBE2U complex activates [this gene product] [SIGNOR; PMID 34199813]
UBC+UBE2V1 complex activates [this gene product] [SIGNOR; PMID 34199813]
UBC+UBE2V2 complex activates [this gene product] [SIGNOR; PMID 34199813]
UBC+UBE2W complex activates [this gene product] [SIGNOR; PMID 34199813]
UBC+UBE2Z complex activates [this gene product] [SIGNOR; PMID 34199813]
Binding partners, no direction known: SKIL [HPRD, SPIKE; PMID 15231748]; SMAD2 [HPRD, SPIKE; PMID 15231748]; UBE2D2 [HINT, InnateDB; PMID 26488816, 27779380, 29073062, 33093067, 23402750]

Intercellular roles and location: intracellular

Target: TRIM62
Identifier: Q9BVG3
Protein name: E3 ubiquitin-protein ligase TRIM62